# GTF2A2
Type: protein
Organism: Homo sapiens
Identifier: P52657
Protein name: Transcription initiation factor IIA subunit 2

Targets:
GTF2A2 up-regulates the activity of TBP by binding. PMID 8626665
GTF2A2 is a component of TFIIA (complex). PMID 7724559